Regulator: miRNA-576-5p
Type: microRNA
Organism: Homo sapiens
Identifier: URS000035E9A9_9606

Targets:
miRNA-576-5p (microRNA) destabilizes ZBTB4 by post transcriptional regulation. PMID 36538280